magnoflorine biosynthesis

Organisms with evidence: Coptis japonica
Source: MetaCyc

Reactions in order:
1. (S)-reticuline + a reduced [NADPH-hemoprotein reductase] + oxygen => (S)-corytuberine + an oxidized [NADPH-hemoprotein reductase] + 2 H2O (EC 1.14.19.51; RXN-9314)
   enzyme: (S)-corytuberine synthase, gene not recorded
   enzyme: (S)-corytuberine synthase [Coptis japonica], encoded by CYP80G2
2. S-adenosyl-L-methionine + (S)-corytuberine => S-adenosyl-L-homocysteine + (S)-magnoflorine + H+ (EC 2.1.1.337; RXN-9315)
   enzyme: (S)-corytuberine-N-methyltransferase [Coptis japonica], encoded by CNMT (Q948P7)

Genes (2): CYP80G2, CNMT

Identifier: PWY-5876
Pathway class: Isoquinoline and Benzylisoquinoline Alkaloid Biosynthesis
Expected taxonomic range: Magnoliopsida
